MNXR181832: aldehyde dehydrogenase [NAD(P)+]

Reaction: hexacosanoate + NADPH = 5-hexacosenal + NADP(+) + H2O
Not balanced or not checked.
Compounds:
- hexacosanoate (MNXM1833; chebi:31013), C26H51O2, charge -1, SMILES CCCCCCCCCCCCCCCCCCCCCCCCCC(=O)[O-]
- NADPH (MNXM738702; chebi:57783), C21H26N7O17P3, charge -4, SMILES NC(=O)C1=CN([C@@H]2O[C@H](COP(=O)([O-])OP(=O)([O-])OC[C@H]3O[C@@H](N4C=NC5=C4N=CN=C5N)[C@H](OP(=O)([O-])[O-])[C@@H]3O)[C@@H](O)[C@H]2O)C=CC1
- 5-hexacosenal (MNXM38129; metacycM:CPD-7912), C26H50O, charge 0, SMILES CCCCCCCCCCCCCCCCCCCC/C=C/CCCC=O
- NADP(+) (MNXM5; chebi:58349), C21H25N7O17P3, charge -3, SMILES NC(=O)C1=CC=C[N+]([C@@H]2O[C@H](COP(=O)([O-])OP(=O)([O-])OC[C@H]3O[C@@H](N4C=NC5=C4N=CN=C5N)[C@H](OP(=O)([O-])[O-])[C@@H]3O)[C@@H](O)[C@H]2O)=C1
- H2O (WATER; mnx:WATER), H2O, charge 0, SMILES [H]O[H]
EC numbers: 1.2.1.5 (aldehyde dehydrogenase [NAD(P)(+)])

The same reaction in each source database:
- ModelSEED rxn36518 (aldehyde dehydrogenase [NAD(P)+]; ALDEHYDE-DEHYDROGENASE-NADORNOP+-RXN.c.metaexp.CPD-7832_CPD-7912_NADP_NADPH; ALDH; aldehyde:NAD(P)+ oxidoreductase): H2O + NADP + 5-hexacosenal = NADPH + hexacosanoate
